N-(4-aminobutyl)-5-chloro-2-naphthalenesulfonamide
Homo sapiens, Comparative Toxicogenomics Database, MeSH C033772

N-(4-aminobutyl)-5-chloro-2-naphthalenesulfonamide results in decreased expression of protein:
- IL2RA (PMID 1709825)

Interactions in context:
- N-(4-aminobutyl)-5-chloro-2-naphthalenesulfonamide inhibits the reaction [Mustard Gas results in decreased phosphorylation of BAD protein] (PMID 16935404)
- N-(4-aminobutyl)-5-chloro-2-naphthalenesulfonamide inhibits the reaction [Mustard Gas results in increased cleavage of and results in increased activity of CASP3 protein] (PMID 16935404)
- N-(4-aminobutyl)-5-chloro-2-naphthalenesulfonamide inhibits the reaction [Pentoxifylline results in decreased expression of IL2RA protein] (PMID 1709825)
